Pathway: IMP biosynthesis via de novo pathway
Organism: Vibrio cholerae serotype O1 (strain ATCC 39315 / El Tor Inaba N16961)

Class: Purine metabolism

Sub-pathway: N(1)-(5-phospho-D-ribosyl)glycinamide from 5-phospho-alpha-D-ribose 1-diphosphate
Step 2 of 2: Phosphoribosylamine--glycine ligase, gene purD (VC_0275), UniProt Q9KV81, EC 6.3.4.13
  5-phospho-beta-D-ribosylamine + glycine + ATP = N(1)-(5-phospho-beta-D-ribosyl)glycinamide + ADP + phosphate + H(+) [RHEA:17453]
  Cofactors: Mg(2+), Mn(2+)
  Evidence for the pathway: by sequence model

Sub-pathway: N(2)-formyl-N(1)-(5-phospho-D-ribosyl)glycinamide from N(1)-(5-phospho-D-ribosyl)glycinamide (formate route)
Step 1 of 1: Formate-dependent phosphoribosylglycinamide formyltransferase, gene purT (VC_1228), UniProt Q9KSM8, EC 6.3.1.21
  N(1)-(5-phospho-beta-D-ribosyl)glycinamide + formate + ATP => N(2)-formyl-N(1)-(5-phospho-beta-D-ribosyl)glycinamide + ADP + phosphate + H(+) [RHEA:24829]
  Evidence for the pathway: by sequence model

Sub-pathway: 5-amino-1-(5-phospho-D-ribosyl)imidazole from N(2)-formyl-N(1)-(5-phospho-D-ribosyl)glycinamide
Step 1 of 2: Phosphoribosylformylglycinamidine synthase, gene purL (VC_0869), UniProt Q9KTN2, EC 6.3.5.3
  N(2)-formyl-N(1)-(5-phospho-beta-D-ribosyl)glycinamide + L-glutamine + ATP + H2O = 2-formamido-N(1)-(5-O-phospho-beta-D-ribosyl)acetamidine + L-glutamate + ADP + phosphate + H(+) [RHEA:17129]
  Location: Cytoplasm
  Function: Phosphoribosylformylglycinamidine synthase involved in the purines biosynthetic pathway. Catalyzes the ATP-dependent conversion of formylglycinamide ribonucleotide (FGAR) and glutamine to yield formylglycinamidine ribonucleotide (FGAM) and glutamate.
  Evidence for the pathway: by sequence model
Step 2 of 2: Phosphoribosylformylglycinamidine cyclo-ligase, gene purM (VC_2226), UniProt Q9KPY6, EC 6.3.3.1
  2-formamido-N(1)-(5-O-phospho-beta-D-ribosyl)acetamidine + ATP = 5-amino-1-(5-phospho-beta-D-ribosyl)imidazole + ADP + phosphate + H(+) [RHEA:23032]
  Location: Cytoplasm
  Evidence for the pathway: by sequence model

Sub-pathway: 5-amino-1-(5-phospho-D-ribosyl)imidazole-4-carboxylate from 5-amino-1-(5-phospho-D-ribosyl)imidazole (N5-CAIR route)
Step 1 of 2: N5-carboxyaminoimidazole ribonucleotide synthase, gene purK (VC_0051), UniProt Q9KVT8, EC 6.3.4.18
  5-amino-1-(5-phospho-beta-D-ribosyl)imidazole + hydrogencarbonate + ATP = 5-carboxyamino-1-(5-phospho-D-ribosyl)imidazole + ADP + phosphate + 2 H(+) [RHEA:19317]
  Evidence for the pathway: by sequence model
Step 2 of 2: N5-carboxyaminoimidazole ribonucleotide mutase, gene purE (VC_0052), UniProt Q9KVT7, EC 5.4.99.18
  5-carboxyamino-1-(5-phospho-D-ribosyl)imidazole + H(+) = 5-amino-1-(5-phospho-D-ribosyl)imidazole-4-carboxylate [RHEA:13193]
  Evidence for the pathway: by sequence model

Sub-pathway: 5-amino-1-(5-phospho-D-ribosyl)imidazole-4-carboxamide from 5-amino-1-(5-phospho-D-ribosyl)imidazole-4-carboxylate
Step 1 of 2: Phosphoribosylaminoimidazole-succinocarboxamide synthase, gene purC (VC_1190), UniProt Q9KSR6, EC 6.3.2.6
  5-amino-1-(5-phospho-D-ribosyl)imidazole-4-carboxylate + L-aspartate + ATP = (2S)-2-[5-amino-1-(5-phospho-beta-D-ribosyl)imidazole-4-carboxamido]succinate + ADP + phosphate + 2 H(+) [RHEA:22628]
  Evidence for the pathway: by sequence model

Sub-pathway: 5-formamido-1-(5-phospho-D-ribosyl)imidazole-4-carboxamide from 5-amino-1-(5-phospho-D-ribosyl)imidazole-4-carboxamide (10-formyl THF route)
Step 1 of 1: Bifunctional purine biosynthesis protein PurH, gene purH (VC_0276), UniProt Q9KV80, EC 2.1.2.3, 3.5.4.10
  (6R)-10-formyltetrahydrofolate + 5-amino-1-(5-phospho-beta-D-ribosyl)imidazole-4-carboxamide = 5-formamido-1-(5-phospho-D-ribosyl)imidazole-4-carboxamide + (6S)-5,6,7,8-tetrahydrofolate [RHEA:22192]
  IMP + H2O = 5-formamido-1-(5-phospho-D-ribosyl)imidazole-4-carboxamide [RHEA:18445]
  Evidence for the pathway: by sequence model

Sub-pathway: IMP from 5-formamido-1-(5-phospho-D-ribosyl)imidazole-4-carboxamide
Step 1 of 1: Bifunctional purine biosynthesis protein PurH, gene purH (VC_0276), UniProt Q9KV80, EC 2.1.2.3, 3.5.4.10
  (6R)-10-formyltetrahydrofolate + 5-amino-1-(5-phospho-beta-D-ribosyl)imidazole-4-carboxamide = 5-formamido-1-(5-phospho-D-ribosyl)imidazole-4-carboxamide + (6S)-5,6,7,8-tetrahydrofolate [RHEA:22192]
  IMP + H2O = 5-formamido-1-(5-phospho-D-ribosyl)imidazole-4-carboxamide [RHEA:18445]
  Evidence for the pathway: by sequence model
